FSCN1
Type: protein
Organism: Homo sapiens
Identifier: Q16658
Protein name: Fascin

Curated causal relations that act on it:
1. PLXNB3 (Plexin-B3) up-regulates the activity of FSCN1 (indirect).
  Evidence (PMID 21706053; Mus musculus, glioma cell): Sema5A regulates the phosphorylation states of fascin-1 through plexin-B3.
2. PRKCD (Protein kinase C delta type) down-regulates the activity of FSCN1 by phosphorylation at Ser39 (KVNASASsLKKKQIW).
  Evidence (PMID 8647875; Homo sapiens, neuroblastoma cell): Phosphorylation of human fascin inhibits its actin binding and bundling activities.